Proof of Concept Trials in Bipolar Disorder and Major Depressive Disorder: A Translational Perspective in the Search for Improved Treatments
Proof of Concept Trials in Bipolar Disorder and Major Depressive Disorder: A Translational Perspective in the Search for Improved Treatments. Rodrigo Machado-Vieira, et al. Depress Anxiety. ;28(4):267-281. PMC3071576, F2

Ketamine preferentially targets postsynaptic AMPA/NMDA receptors, while riluzole’s antidepressant effects occur through direct regulation, mostly at presynaptic voltage-operated channels and glia. All potential targets for new, improved glutamatergic agents are described below.Presynaptic targets: Before release, Glu is packaged into vesicles by VGLUTs, which control glutamate concentration produced in the synaptic vesicles (Target I). Activation of voltage-gated sodium channels (Target II) and VOCCs (Target III) depolarizes the plasma membrane, allowing for the influx of sodium (through depolarization of axon terminals) and calcium (through interaction with the SNARE proteins) (Target IV), leading to the fusion of synaptic vesicles and the consequent release of Glu into the synaptic cleft. The type II mGluRs (mGlu2/3) are also present presynaptically (Target V), and may directly limit the synaptic release of Glu. These mGluRs also mediate feedback inhibition of Glu release, thus decreasing the activity of Glu synaptic terminals when the activation of presynaptic receptors reaches a certain level.Glia: Glu can also be directly released from glial cells, regulating synaptic activity pre-and post-synaptically (Target VI). After its release, large amounts of Glu are rapidly distributed across the synaptic cleft, where it can bind to glutamate receptors in the postsynaptic regions. The remaining unbound Glu is rapidly removed from the synaptic cleft to the presynaptic neuron mostly by glia and EAATs. The glial transporters EAAT1 (also known in rodents as GLAST) and EAAT2 (or GLT-1) are essential for blocking pathological increases in Glu levels (Target VII). Glial Glu transporter expression is upregulated by neuronal activity. Notably, the expression of Glu transporters by glial cells and their anatomical arrangement within the synaptic cleft can be dynamically and reversibly modified, and can directly regulate their ability to scavenge Glu.Postsynaptic neuron: AMPARs (GluR1–4) mediate fast Glu neurotransmission and play a major role in learning and memory through critical regulation of calcium metabolism, plasticity, and oxidative stress. When activated, these receptors open the transmembrane pore, thus allowing the influx of sodium and the consequent depolarization of the neuronal membrane (Target VIII).The NMDAR channel includes the subunits NR1, NR2 (NR2A–NR2D), and NR3 (NR3A and NR3B). Glu’s binding sites have been described mostly in the NR2 subunit, whereas the NR1 subunit is the site for its co-agonist, glycine. NR2A and NR2B subunit receptors are both highly expressed in brain areas implicated in mood regulation, but NMDA receptors containing NR2A mediate faster neurotransmission than NR2B receptors (Target IX).The mGluRs include eight receptor subtypes (mGluR1 to mGluR8) classified in three groups (I-III) based on their sequence homology and effectors. The mGluRs in Group I, including mGluR1 and mGluR5, stimulate the breakdown of phosphoinositide phospholipids in the cell plasma membrane. mGluRs in Groups II (including mGLuR2/3) and III (including mGluRs 4, 6, 7, and 8) limit the generation of cAMP by activating inhibitory G- proteins. While Group I receptors are coupled to the phospholipase C signal transduction pathway, Group II and III mGluRs are both coupled in an inhibitory manner to the adenylyl cyclase pathway, which is involved in regulating the release of Glu or other neurotransmitters such as GABA (Target X).KARs are involved in excitatory neurotransmission by activating postsynaptic receptors, and in inhibitory neurotransmission by modulating GABA release. There are five types of KAR subunits: GluR5 (GRIK1), GluR6 (GRIK2), GluR7 (GRIK3), KA1 (GRIK4), and KA2 (GRIK5). GluR5–7 can form heteromers; KA1 and KA2 can only form functional receptors by binding with one of the GluR5–7 subunits. KARs have a more limited distribution in the brain than AMPARs and NMDARs, and their function is not well defined; they are believed to affect synaptic signaling and plasticity less than AMPARs (Target XI).Cytoplasmic PSD-enriched intracellular molecules (e.g. PSD93) interact with Glu receptors at the synaptic membrane to modulate receptor activity and signal transduction. PSD95 and similar scaffolding molecules link the NMDARs with intracellular enzymes that regulate signaling, and also provide a physical connection between diverse neurotransmitter systems to synchronize information from different effectors (Target XII).Finally, recent preclinical work suggests that the mammalian target of rapamycin (mTOR)-dependent synapse formation underlies ketamine’s rapid antidepressant properties [] (not shown).Abbreviations: AMPA: -amino-3-hydroxy-5-methyl-4-isoxazole propionic acid; cAMP: cyclic adenosine monophosphate); EAAT: excitatory amino-acid transporters; GABA: gamma-aminobutyric acid; Glu: Glutamate; Gly: Glycine; KA: kainate; NMDA: N-methyl-D-aspartate; PSD: postsynaptic density; PSVR: presynaptic voltage-operated release; mGluRs: metabotropic Glu receptors; SNARE: soluble N-ethylmaleimide-sensitive factor attachment receptor; VGLUTs: vesicular Glu transporters.

Possible Homo sapiens genes, matched automatically to the figure's text: SNAR-E, NACA, PSD
